Organism: Homo sapiens
Source: CellChatDB v2

Ligand -> receptor pairs (+ joins subunits):
SCGB3A2 -> MARCO (secreted signaling; PMID 12847263)

Ligand-side genes: SCGB3A2 (Secretoglobin family 3A member 2)
Receptor genes: MARCO (Macrophage receptor MARCO)

Signalling family: UGRP1 signalling